# compound 3 [PMID: 23849879]
Type: synthetic organic

Targets:
- kallikrein related peptidase 14 [KLK14] (inhibitor, inhibition; pIC50 5.9; human; PMID 23849879)
- kallikrein related peptidase 5 [KLK5] (inhibitor, inhibition; pIC50 6.6; human; PMID 23849879)
- kallikrein related peptidase 7 [KLK7] (inhibitor, inhibition; pIC50 7.4; human; PMID 23849879)
- ST14 transmembrane serine protease matriptase [ST14] (inhibitor, inhibition; pIC50 6.2; human; PMID 23849879)